Research on Engineering the Saccharomyces uvarum for Constructing a High Efficiency to Degrade Malic Acid and Low Yield of Diacetyl Biosynthesis Pathway
Research on Engineering the Saccharomyces uvarum for Constructing a High Efficiency to Degrade Malic Acid and Low Yield of Diacetyl Biosynthesis Pathway. Ping Li, et al. Foods. 2024 Oct;13(19). PMC11475695, F1

The diacetyl metabolic pathway in yeast
